# fusion protein PurCD
KEGG ortholog K13713
Symbol: purCD
EC: 6.3.2.6, 6.3.4.13

Reactions catalysed:
  ATP + 5-Phosphoribosylamine + Glycine <=> ADP + Orthophosphate + 5'-Phosphoribosylglycinamide (R04144)
  ATP + 1-(5-Phospho-D-ribosyl)-5-amino-4-imidazolecarboxylate + L-Aspartate <=> ADP + Orthophosphate + 1-(5'-Phosphoribosyl)-5-amino-4-(N-succinocarboxamide)-imidazole (R04591)

Pathways:
  Purine metabolism (map00230)
  Metabolic pathways (map01100)
  Biosynthesis of secondary metabolites (map01110)

Modules:
  De novo purine biosynthesis, PRPP + glutamine => IMP (M00048)

Functional classification:
  Enzymes > 6. Ligases > 6.3  Forming carbon-nitrogen bonds > 6.3.2  Acid-D-amino-acid ligases (peptide synthases) > 6.3.2.6  phosphoribosylaminoimidazolesuccinocarboxamide synthase
  Enzymes > 6. Ligases > 6.3  Forming carbon-nitrogen bonds > 6.3.4  Other carbon-nitrogen ligases > 6.3.4.13  phosphoribosylamine---glycine ligase

Cross-references:
  COG: COG0152 COG0151
  GO: 0004639 0004637
